MNXR196579: RXN-10963.c

Reaction: 1D-myo-inositol 1,3,4,5,6-pentakisphosphate + 2 H(+) + phosphate = DIPHOSPHO-1D-MYO-INOSITOL-TETRAKISPHOSPH + H2O
Mass and charge balanced.
Compounds:
- 1D-myo-inositol 1,3,4,5,6-pentakisphosphate (MNXM1104075; chebi:57733), C6H7O21P5, charge -10, SMILES O=P([O-])([O-])O[C@@H]1[C@@H](OP(=O)([O-])[O-])[C@H](OP(=O)([O-])[O-])[C@H](O)[C@H](OP(=O)([O-])[O-])[C@H]1OP(=O)([O-])[O-]
- H(+) (MNXM1; mnx:PROTON), H, charge 1, SMILES [H+]
- phosphate (MNXM9; chebi:43474), HO4P, charge -2, SMILES [H]OP(=O)([O-])[O-]
- DIPHOSPHO-1D-MYO-INOSITOL-TETRAKISPHOSPH (MNXM1372471; seedM:cpd26872), C6H8O24P6, charge -10, SMILES O=P([O-])([O-])O[C@@H]1[C@H](OP(=O)([O-])[O-])[C@H](OP(=O)([O-])[O-])[C@@H](O)[C@H](OP(=O)([O-])[O-])[C@H]1OP(=O)([O-])OP(=O)([O-])O
- H2O (WATER; mnx:WATER), H2O, charge 0, SMILES [H]O[H]
EC numbers: 3.6.1.52 (diphosphoinositol-polyphosphate diphosphatase)

The same reaction in each source database:
- ModelSEED rxn21266 (RXN-10963.c): H2O + DIPHOSPHO-1D-MYO-INOSITOL-TETRAKISPHOSPH = Phosphate + 2 H+ + Inositol 1,3,4,5,6-pentakisphosphate
